One subsystem of OptFlux repository model iVS941, a genome-scale metabolic model of Methanosarcina acetivorans C2A: 21 reactions and 29 genes.
The model file names no subsystems; reactions are grouped by the subsystem or pathway that their identifiers have in BiGG, VMH, KEGG or MetaCyc, so a group may be only a fragment of its pathway.

- 4 Aminobutanoate + 2 Oxoglutarate => L Glutamate + Succinic semialdehyde in the cytosol. 4 aminobutyrate transaminase (EC 2.6.1.19), encoded by MA_RS00620 [MA0119] or MA_RS15010 [MA2859].
- Acetyl CoA + L Glutamate => N Acetyl L glutamate + CoA + H in the cytosol. N acetylglutamate synthase (EC 2.3.1.1), encoded by MA_RS22670 [MA4339] or MA_RS01280 [MA0239] or argJ [MA3564].
- N Acetyl L glutamate + ATP => N Acetyl L glutamyl 5 phosphate + ADP in the cytosol. acetylglutamate kinase (EC 2.7.2.8), encoded by argB [MA4515].
- N Acetyl L glutamate 5 semialdehyde + NADP+ + Phosphate <=> N Acetyl L glutamyl 5 phosphate + H + Nicotinamide adenine dinucleotide phosphate reduced in the cytosol. N acetyl g glutamyl phosphate reductase (EC 1.2.1.38), encoded by argC [MA3566].
- N2 Acetyl L ornithine + 2 Oxoglutarate <=> N Acetyl L glutamate 5 semialdehyde + L Glutamate in the cytosol. acetylornithine transaminase (EC 2.6.1.11), encoded by MA_RS00620 [MA0119] or hemL [MA0581] or MA_RS15010 [MA2859].
- ATP + L Glutamate => ADP + L Glutamate 5 phosphate in the cytosol. glutamate 5 kinase (EC 2.7.2.11), encoded by proB [MA4101].
- L Glutamate 5 phosphate + H + Nicotinamide adenine dinucleotide reduced => L Glutamate 5 semialdehyde + NAD+ + Phosphate in the cytosol. glutamate 5 semialdehyde dehydrogenase (EC 1.2.1.41), encoded by MA_RS21395 [MA4100].
- N Succinyl L glutamate + H2O <=> L Glutamate + Succinate in the cytosol. N succinyl L glutamate amidohydrolase, encoded by MA_RS19325 [MA3709] or MA_RS19525 [MA3747].
- H2O + NAD+ + Succinic semialdehyde => 2 H + Nicotinamide adenine dinucleotide reduced + Succinate in the cytosol. succinate semialdehyde dehydrogenase NAD (EC 1.2.1.16, 1.2.1.24), encoded by MA_RS03690 [MA0705] or MA_RS07045 [MA1355] or MA_RS15015 [MA2860] or MA_RS21285 [MA4079].
- H2O + NADP+ + Succinic semialdehyde => 2 H + Nicotinamide adenine dinucleotide phosphate reduced + Succinate in the cytosol. succinate semialdehyde dehydrogenase NADP (EC 1.2.1.16, 1.2.1.79), encoded by MA_RS03690 [MA0705] or MA_RS07045 [MA1355] or MA_RS15015 [MA2860] or MA_RS21285 [MA4079].
- 2 ATP + L Glutamine + H2O + Bicarbonate => 2 ADP + Carbamoyl phosphate + L Glutamate + 2 H + Phosphate in the cytosol. carbamoyl phosphate synthase glutamine hydrolysing (EC 6.3.5.5), encoded by carA [MA2144] and carB [MA2143].
- Carbamoyl phosphate + Ornithine <=> L Citrulline + H + Phosphate in the cytosol. ornithine carbamoyltransferase (EC 2.1.3.3), encoded by argF [MA3310].
- L Aspartate + ATP + L Citrulline => AMP + N omega L Arginino succinate + H + Diphosphate in the cytosol. argininosuccinate synthase (EC 6.3.4.5), encoded by MA_RS11125 [MA2142].
- N omega L Arginino succinate <=> L Arginine + Fumarate in the cytosol. argininosuccinate lyase (EC 4.3.2.1), encoded by argH [MA1318].
- L Arginine + H => Agmatine + CO2 in the cytosol. arginine decarboxylase (EC 4.1.1.19), encoded by MA_RS15770 [MA3012] or MA_RS18280 [MA3496].
- Agmatine + H2O => Putrescine + Urea in the cytosol. agmatinase (EC 3.5.3.11), encoded by speB [MA3986].
- 5 Methylthioadenosine + Phosphate => 5 Methylthio 5 deoxy D ribose 1 phosphate + Adenine in the cytosol. 5 methylthioadenosine phosphorylase (EC 2.4.2.28), encoded by mtnP [MA1409].
- Ornithine => Ammonium + L Proline in the cytosol. ornithine cyclodeaminase (EC 4.3.1.12), encoded by ala [MA3252].
- H + Ornithine => CO2 + Putrescine in the cytosol. Ornithine Decarboxylase (EC 4.1.1.17), encoded by MA_RS14275 [MA2728].
- 1 Pyrroline 5 carboxylate + 2 H + Nicotinamide adenine dinucleotide reduced => NAD+ + L Proline in the cytosol. pyrroline 5 carboxylate reductase (EC 1.5.1.2, 1.5.99.8), encoded by proC [MA4102].
- 5 Aminopentanoate + Lipoate <=> D Proline + Dihydrolipoate in the cytosol. 5 Aminopentanoate lipoate oxidoreductase cyclizing, encoded by pylD [MA0152].

Genes: MA_RS00620, MA_RS15010, argB, MA_RS22670, MA_RS01280, argJ, hemL, speB, argC, MA_RS15770, MA_RS18280, argH, MA_RS11125, carA, carB, MA_RS21395, proB, mtnP, argF, ala, MA_RS14275, proC, MA_RS19325, MA_RS19525, pylD, MA_RS03690, MA_RS07045, MA_RS15015, MA_RS21285

Subsystem: Arginine and proline metabolism